Pathway figure: KEGG analysis of the changes in the glycolysis/gluconeogenesis pathway in S
Paper: Natural Coumarin Shows Toxicity to Spodoptera litura by Inhibiting Detoxification Enzymes and Glycometabolism. Tao Xia, et al. Int J Mol Sci. 2023 Sep;24(17). PMC10488291, F7
Candidate Homo sapiens genes, from OCR of the figure and alias matching: NF2, OPRD1, ADO, ACE, DSPP, PNMT, EXT1, EXTL1, EXTL2, EXTL3, EXT2, TARP, TRGC1

Caption: KEGG analysis of the changes in the glycolysis/gluconeogenesis pathway in S. litura at 0 h, 24 h, and 48 h after coumarin treatment. The red box indicates upregulation of DEGs and the green box indicates downregulation of DEGs
